# KCNQ3
Organism: Homo sapiens
Protein name: Potassium voltage-gated channel subfamily KQT member 3

Ligands in cell-cell communication lists:
1. CALM1 (Calmodulin-1): listed by CellTalkDB, LIANA consensus, LRdb, OmniPath ligrecextra, iTALK; PMID 27564677, 12032157, 12223552
2. CALM3 (Calmodulin-3): listed by CellTalkDB, LIANA consensus, LRdb, OmniPath ligrecextra, iTALK; PMID 12032157
3. CALM2 (Calmodulin-2): listed by CellTalkDB, LRdb, OmniPath ligrecextra, iTALK; PMID 12032157
4. Calcium: listed by MetaLinksDB; metabolite activation; score 932